LINC00987 (Homo sapiens): relations recorded in Comparative Toxicogenomics Database

LINC00987 is affected by S-(1,2-dichlorovinyl)-L-cysteine [PMID 35811015]; benzo[a]pyrene [PMID 32234424]; lipopolysaccharide [PMID 35811015]; propofol [PMID 35238236].